betulin
Rattus norvegicus, Comparative Toxicogenomics Database, MeSH C002503

Interactions in context:
- betulin inhibits the reaction [Ethanol results in increased expression of ACTA2 protein] (PMID 21172400)
- betulin inhibits the reaction [9,10-Dimethyl-1,2-benzanthracene results in increased expression of AHR protein] (PMID 33759307)
- betulin inhibits the reaction [9,10-Dimethyl-1,2-benzanthracene results in increased expression of ARNT protein] (PMID 33759307)
- betulin inhibits the reaction [9,10-Dimethyl-1,2-benzanthracene results in decreased activity of CAT protein] (PMID 33759307)
- betulin inhibits the reaction [9,10-Dimethyl-1,2-benzanthracene results in increased expression of CYP1A1 protein] (PMID 33759307)
- betulin inhibits the reaction [9,10-Dimethyl-1,2-benzanthracene results in decreased expression of HMOX1 protein] (PMID 33759307)
- betulin inhibits the reaction [9,10-Dimethyl-1,2-benzanthracene results in increased expression of KEAP1 protein] (PMID 33759307)
- betulin inhibits the reaction [9,10-Dimethyl-1,2-benzanthracene results in increased expression of MAPK3 mRNA] (PMID 33759307)
- betulin inhibits the reaction [9,10-Dimethyl-1,2-benzanthracene results in increased expression of MAPK8 mRNA] (PMID 33759307)
- betulin inhibits the reaction [Ethanol results in increased expression of MMP2 protein] (PMID 21172400)
- betulin inhibits the reaction [9,10-Dimethyl-1,2-benzanthracene results in decreased expression of NFE2L2 protein] (PMID 33759307)
- betulin inhibits the reaction [Ethanol results in increased phosphorylation of RELA protein] (PMID 21172400)
- betulin inhibits the reaction [Ethanol results in increased phosphorylation of SMAD3 protein] (PMID 21172400)
- betulin inhibits the reaction [Ethanol results in increased expression of TGFB1 protein] (PMID 21172400)
- betulin inhibits the reaction [Ethanol results in increased expression of TIMP1 protein] (PMID 21172400)
- betulin inhibits the reaction [Ethanol results in increased expression of TIMP2 protein] (PMID 21172400)

Effects on cell and tissue processes:
- betulin inhibits the reaction [[9,10-Dimethyl-1,2-benzanthracene affects glutathione metabolic process] which results in decreased abundance of Glutathione], in Mammary Glands, Animal (PMID 33759307)
- betulin inhibits the reaction [[9,10-Dimethyl-1,2-benzanthracene affects glutathione metabolic process] which results in decreased abundance of Glutathione], in Plasma (PMID 33759307)
- betulin inhibits the reaction [9,10-Dimethyl-1,2-benzanthracene results in decreased glutathione peroxidase activity], in Plasma (PMID 33759307)
- betulin inhibits the reaction [9,10-Dimethyl-1,2-benzanthracene results in decreased glutathione peroxidase activity], in Mammary Glands, Animal (PMID 33759307)
- betulin inhibits the reaction [[9,10-Dimethyl-1,2-benzanthracene affects L-ascorbic acid metabolic process] which results in decreased abundance of Ascorbic Acid], in Plasma (PMID 33759307)
- betulin inhibits the reaction [[9,10-Dimethyl-1,2-benzanthracene affects L-ascorbic acid metabolic process] which results in decreased abundance of Ascorbic Acid], in Mammary Glands, Animal (PMID 33759307)
- betulin inhibits the reaction [[9,10-Dimethyl-1,2-benzanthracene affects lipid catabolic process] which results in increased abundance of Lipid Peroxides], in Plasma (PMID 33759307)
- betulin inhibits the reaction [[9,10-Dimethyl-1,2-benzanthracene affects lipid catabolic process] which results in increased abundance of Lipid Peroxides], in Mammary Glands, Animal (PMID 33759307)
- betulin inhibits the reaction [[9,10-Dimethyl-1,2-benzanthracene affects lipid catabolic process] which results in increased abundance of Thiobarbituric Acid Reactive Substances], in Plasma (PMID 33759307)
- betulin inhibits the reaction [[9,10-Dimethyl-1,2-benzanthracene affects lipid catabolic process] which results in increased abundance of Thiobarbituric Acid Reactive Substances], in Mammary Glands, Animal (PMID 33759307)
- betulin inhibits the reaction [9,10-Dimethyl-1,2-benzanthracene results in decreased superoxide dismutase activity], in Plasma (PMID 33759307)
- betulin inhibits the reaction [9,10-Dimethyl-1,2-benzanthracene results in decreased superoxide dismutase activity], in Mammary Glands, Animal (PMID 33759307)
- betulin inhibits the reaction [[9,10-Dimethyl-1,2-benzanthracene affects vitamin E metabolic process] which results in decreased abundance of Vitamin E], in Plasma (PMID 33759307)
- betulin inhibits the reaction [[9,10-Dimethyl-1,2-benzanthracene affects vitamin E metabolic process] which results in decreased abundance of Vitamin E], in Mammary Glands, Animal (PMID 33759307)
